Threonine biosynthesis pathway
Bringing metabolic networks to life: integration of kinetic, metabolic, and proteomic data. Wolfram Liebermeister, et al. Theor Biol Med Model. 2006;3:42-42. PMC1781439, Figure 3

Threonine biosynthesis pathway. The chemical reactions are catalysed by aspartate kinase (AK), aspartate semialdehyde dehydrogenase (ASD), homoserine dehydrogenase (HDH), homoserine kinase (HK), and threonine synthase (TSY). Metabolites with fixed and variable concentrations are shown as grey and white boxes, respectively. Solid arrows denote production and consumption of metabolites, red dashed arrows denote enzyme inhibition.

Possible Homo sapiens genes, matched automatically to the figure's text: WDTC1
